One subsystem of OptFlux repository model AraGEM, a genome-scale metabolic model of Arabidopsis thaliana: 1 reaction and 3 genes.

reaction | equation | compartment | EC | gene rule | PMID
CAT3 | 2 H2O2_x → Oxygen_x + 2 H2O_x | peroxisome | 1.11.1.6 | CAT3 or CAT1 or CAT2 | -

Genes: CAT3, CAT1, CAT2

Subsystem: Catalase/peroxidase